Relations between molecules in a Homo sapiens pathway from PathBank.
Pathway Commons derived these pairs by rule from the database's reactions. Any PMIDs belong to those reactions, and may not test the pair.

- ACER3 catalyses a step that precedes the step catalysed by KDSR, SPHK2.
- ARSA catalyses a step that precedes the step catalysed by GALC [PMID 235289, 239890, 1352993, 1670590, 1678251, 2562955 and 11 more].
- DEGS2 catalyses a step that precedes the step catalysed by ACER1, SGPP2, UGCG, UGT8.
- ENPP7 catalyses a step that precedes the step catalysed by SGMS1 [PMID 17449912].
- GLA catalyses a step that precedes the step catalysed by GALC [PMID 39940, 2717620, 3014515, 7504405, 7852280, 8281145 and 7 more].
- SGMS1 catalyses a step that precedes the step catalysed by ENPP7 [PMID 17449912].
- Each of PC(15:0/18:2(9Z,12Z)), Lecithin is consumed under control of SGMS1.
- Digalactosylceramide is consumed under control of GAL3ST1 [PMID 9030544]; GLA.
- Lecithin is consumed under control of SGMS1 [PMID 15271800].
- UDP-D-glucose is consumed under control of B4GALT6, UGCG.
- Each of Galactosylceramide (d18:1/18:0), Cerebroside is consumed under control of GAL3ST1, GALC, NEU3.
- UDP-D-glucose is consumed under control of B4GALT6; UGCG [PMID 15271800].
- Each of palmitoyl-CoA, L-serine is consumed under control of SPTLC1, SPTLC2.
- Each of sphingosine, phosphate(3-), N-octadecanoylsphingosine 1-phosphate is consumed under control of PLPP1.
- sphinganine is consumed under control of KDSR, SPHK2.
- ADP is consumed under control of SGPP2, SPHK2.
- sphinganine 1-phosphate is consumed under control of PLPP1, SGPL1, SGPP2.
- sphingomyelin d18:1 is consumed under control of ENPP7 [PMID 9520418, 10823942, 12566438, 12885774, 15458386].
- 3'-phospho-5'-adenylyl sulfate is consumed under control of GAL3ST1.
- N-acylsphinganine is consumed under control of ACER3, DEGS2.
- sphingosine 1-phosphate is consumed under control of SGPL1 [PMID 14570870]; SGPP2; SPHK2 [PMID 12531554, 12815058, 16520486, 16584625, 16996023].
- N-octadecanoylsphingosine is consumed under control of ACER1, CERK, SGMS1, SGPP2, UGCG, UGT8.
- beta-D-glucosyl-N-octadecanoylsphingosine is consumed under control of B4GALT6, GBA1.
- beta-D-galactosyl-(1->4)-beta-D-glucosyl-(1<->1)-N-octadecanoylsphingosine is consumed under control of GLB1.
- Each of PC(15:0/18:2(9Z,12Z)), Lecithin is used to produce 3-O-beta-D-galactopyranosyl-sn-glycerol, sphingomyelin d18:1.
- Digalactosylceramide is used to produce Cerebroside, Galactosylceramide (d18:1/18:0), adenosine 3',5'-bismonophosphate, alpha-D-galactose.
- UDP-D-glucose is used to produce UDP, beta-D-galactosyl-(1->4)-beta-D-glucosyl-(1<->1)-N-octadecanoylsphingosine, beta-D-glucosyl-N-octadecanoylsphingosine.
- Each of Galactosylceramide (d18:1/18:0), Cerebroside is used to produce N-octadecanoylsphingosine, adenosine 3',5'-bismonophosphate.
- Each of palmitoyl-CoA, L-serine is used to produce 3-dehydrosphinganine.
- sphingosine is used to produce sphingosine 1-phosphate [PMID 8413613, 10463951, 12531554, 16520486, 16584625, 16996023].
- sphinganine is used to produce 3-dehydrosphinganine, sphinganine 1-phosphate.
- ADP is used to produce ATP, sphinganine, sphingosine.
- sphinganine 1-phosphate is used to produce ATP, O-phosphoethanolamine, hexadecanal, sphinganine.
- sphingomyelin d18:1 is used to produce phosphocholine [PMID 16517606, 31495489]; N-octadecanoylsphingosine.
- 3'-phospho-5'-adenylyl sulfate is used to produce adenosine 3',5'-bismonophosphate.
- phosphate(3-) is used to produce sphingosine 1-phosphate.
- N-acylsphinganine is used to produce N-octadecanoylsphingosine, sphinganine.
- sphingosine 1-phosphate is used to produce ATP, hexadecanal; sphingosine [PMID 12531554, 12815058, 16520486, 16584625, 16996023]; O-phosphoethanolamine [PMID 14570870].
- N-octadecanoylsphingosine is used to produce 3-O-beta-D-galactopyranosyl-sn-glycerol, Cerebroside, Galactosylceramide (d18:1/18:0), N-octadecanoylsphingosine 1-phosphate, UDP, beta-D-glucosyl-N-octadecanoylsphingosine, sphingomyelin d18:1, sphingosine.
- N-octadecanoylsphingosine 1-phosphate is used to produce N-octadecanoylsphingosine.
- beta-D-glucosyl-N-octadecanoylsphingosine is used to produce D-glucopyranose, N-octadecanoylsphingosine, UDP, beta-D-galactosyl-(1->4)-beta-D-glucosyl-(1<->1)-N-octadecanoylsphingosine.
- beta-D-galactosyl-(1->4)-beta-D-glucosyl-(1<->1)-N-octadecanoylsphingosine is used to produce beta-D-glucosyl-N-octadecanoylsphingosine.
- ACER1 controls production of sphingosine.
- ACER3 controls production of sphinganine.
- ARSA controls production of Cerebroside, Galactosylceramide (d18:1/18:0); sulfate [PMID 235289, 239890, 1352993, 1670590, 1678251, 2562955 and 6 more].
- B4GALT6 controls production of UDP, beta-D-galactosyl-(1->4)-beta-D-glucosyl-(1<->1)-N-octadecanoylsphingosine.
- CERK controls production of N-octadecanoylsphingosine 1-phosphate.
- Each of DEGS2, GALC controls production of N-octadecanoylsphingosine.
- ENPP7 controls production of N-octadecanoylsphingosine, phosphocholine.
- GAL3ST1 controls production of adenosine 3',5'-bismonophosphate.
- GBA1 controls production of D-glucopyranose [PMID 11933202, 12667141, 15982918]; N-octadecanoylsphingosine.
- GLA controls production of Cerebroside, Galactosylceramide (d18:1/18:0); alpha-D-galactose [PMID 39940, 3014515, 7504405, 8370580, 8804427, 12471562 and 2 more].
- GLB1 controls production of beta-D-glucosyl-N-octadecanoylsphingosine.
- Each of KDSR, SPTLC1, SPTLC2 controls production of 3-dehydrosphinganine.
- PLPP1 controls production of N-octadecanoylsphingosine, sphinganine, sphingosine 1-phosphate.
- SGMS1 controls production of 3-O-beta-D-galactopyranosyl-sn-glycerol, sphingomyelin d18:1.
- SGPL1 controls production of O-phosphoethanolamine, hexadecanal [PMID 11018465, 14570870, 18558101, 30090628, 30635364].
- SGPP2 controls production of ATP, N-octadecanoylsphingosine 1-phosphate, sphinganine, sphingosine.
- SPHK2 controls production of ATP, sphinganine 1-phosphate; sphingosine [PMID 12531554, 12815058, 16520486, 16584625, 16996023].
- UGCG controls production of UDP, beta-D-glucosyl-N-octadecanoylsphingosine.
- UGT8 controls production of Cerebroside, Galactosylceramide (d18:1/18:0).
- Each of PC(15:0/18:2(9Z,12Z)), Lecithin reacts with N-octadecanoylsphingosine.
- Each of Digalactosylceramide, Galactosylceramide (d18:1/18:0), Cerebroside reacts with 3'-phospho-5'-adenylyl sulfate.
- UDP-D-glucose reacts with N-octadecanoylsphingosine, beta-D-glucosyl-N-octadecanoylsphingosine.
- palmitoyl-CoA reacts with L-serine.
- sphingosine reacts with phosphate(3-).
- ADP reacts with sphinganine 1-phosphate, sphingosine 1-phosphate.
- Found in complexes with one another: SPTLC1, SPTLC2 [PMID 14681455, 17023427, 17331073, 19416851, 33558761].

Genes (23): ACER1, ACER3, ARSA, B4GALT6, CERK, DEGS2, ENPP7, GAL3ST1, GALC, GBA1, GLA, GLB1, KDSR, NEU3, PLPP1, SGMS1, SGPL1, SGPP2, SPHK2, SPTLC1, SPTLC2, UGCG, UGT8
Small molecules (32): 3'-phospho-5'-adenylyl sulfate; 3-O-beta-D-galactopyranosyl-sn-glycerol; 3-dehydrosphinganine; ADP; ATP; Cerebroside; D-glucopyranose; Digalactosylceramide; Galactosylceramide (d18:1/18:0); L-serine; Lecithin; N-acylsphinganine; N-octadecanoylsphingosine; N-octadecanoylsphingosine 1-phosphate; O-phosphoethanolamine; PC(15:0/18:2(9Z,12Z)); UDP; UDP-D-glucose; adenosine 3',5'-bismonophosphate; alpha-D-galactose; beta-D-galactosyl-(1->4)-beta-D-glucosyl-(1<->1)-N-octadecanoylsphingosine; beta-D-glucosyl-N-octadecanoylsphingosine; hexadecanal; palmitoyl-CoA; phosphate(3-); phosphocholine; sphinganine; sphinganine 1-phosphate; sphingomyelin d18:1; sphingosine; sphingosine 1-phosphate; sulfate

Pathway: Metachromatic Leukodystrophy (MLD)